Activation of ALK by ALKAL2 cytokine (Human)
GO-CAM causal activity model. Organism: Homo sapiens.
Gene products: ALK, ALKAL2

Steps, upstream to downstream:
1. cytokine activity, enabled by ALKAL2 [PMID 30061385, PMID 34646012, PMID 34819673]
   input: ALK [PMID 30061385, PMID 34646012, PMID 34819673]
   occurs in: extracellular region [PMID 30061385]
   part of: cell surface receptor protein tyrosine kinase signaling pathway [PMID 30061385, PMID 34646012, PMID 34819673]
   directly positively regulates (+) step 2 (ALK transmembrane receptor protein tyrosine kinase activity) [PMID 30061385, PMID 34646012, PMID 34819673]
2. transmembrane receptor protein tyrosine kinase activity, enabled by ALK [PMID 30061385, PMID 34646012]
   occurs in: plasma membrane [PMID 34646012]
   part of: cell surface receptor protein tyrosine kinase signaling pathway [PMID 30061385, PMID 34646012]